sigC regulon
Corynebacterium glutamicum ATCC 13032, Abasy Atlas

Regulator gene: cg0309

Activated targets (10):
- qcrB (cg2403), cytochrome b, membrane protein: strong evidence
- qcrC (cg2405), cytochrome C1: strong evidence
- ctaE (cg2406), cytochrome c oxidase subunit 3: strong evidence
- ctaB (cg1773), protoheme IX farnesyltransferase: strong evidence
- cg1769, cytochrome oxidase assembly protein: strong evidence
- cydA (cg1301), cytochrome D ubiquinol oxidase subunit I: strong evidence
- cydB (cg1300), cytochrome D terminal oxidase polypeptide subunit: strong evidence
- cydC (cg1298), ABC-type multidrug/protein/lipid transport system, ATPase component: strong evidence
- cydD (cg1299), ABC-type multidrug/protein/lipid transport system, ATPase component: strong evidence
- qcrA (cg2404), Rieske iron-sulfur protein: strong evidence
